slc26a6l (ZFIN:ZDB-GENE-080220-10)
Organism: Danio rerio
Type: Gene Ontology causal activity model

Annotated activities:
- slc26a6l1 acts causally upstream of or within chloride transport [mutant phenotype: PMID 19801433]
- slc26a6l1 has sodium:bicarbonate symporter activity [mutant phenotype: PMID 19801433]